Data on one enzyme class from the literature (BRENDA)
Reaction: (R)-2,3-dihydroxypropane-1-sulfonate + 2 NAD+ + H2O = (R)-3-sulfolactate + 2 NADH + 2 H+
Natural substrates and products in Cupriavidus pinatubonensis: (R)-2,3-dihydroxypropane-1-sulfonate + 2 NAD+ + H2O -> (R)-sulfolactate + 2 NADH + 2 H+ (degradation of (R)-2,3-dihydroxypropanesulfonate) [Mayer 2010]
Cofactors in Cupriavidus pinatubonensis: NAD+ [Mayer 2010]
KM in Cupriavidus pinatubonensis: 0.16 mM for NAD+ (pH 9.0, 30°C) [Mayer 2010]; 0.46 mM for (R)-2,3-dihydroxypropane-1-sulfonate (pH 9.0, 30°C) [Mayer 2010]
Specific activity in Cupriavidus pinatubonensis: 4.74 µmol/min/mg [Mayer 2010]
Subunits in Cupriavidus pinatubonensis: homodimer (x * 47000, SDS-PAGE) [Mayer 2010]; homodimer (x * 46881, calculated from sequence) [Mayer 2010]
Molecular weight in Cupriavidus pinatubonensis: 46881 Da (x * 46881, calculated from sequence) [Mayer 2010]; 47000 Da (x * 47000, SDS-PAGE) [Mayer 2010]; 75000 Da (gel filtration) [Mayer 2010]
pH optimum in Cupriavidus pinatubonensis: 9-10 (activity decreases rapidly with decreasing pH. At pH 6.5 the enzyme is almost inactive) [Mayer 2010]
pH range in Cupriavidus pinatubonensis: 9-10 (pH 9-10: optimum. Activity decreases rapidly with decreasing pH. At pH 6.5 the enzyme is almost inactive) [Mayer 2010]
Temperature optimum in Cupriavidus pinatubonensis: 30 °C (assay at) [Mayer 2010]

Enzyme: EC 1.1.1.308: sulfopropanediol 3-dehydrogenase.
Class: Oxidoreductases > Acting on the CH-OH group of donors > With NAD+ or NADP+ as acceptor
Synonyms: 2,3-dihydroxypropane-1-sulfonate 3-dehydrogenase (sulfolactate forming), DHPS 3-dehydrogenase (sulfolactate forming), dihydroxypropanesulfonate 3-dehydrogenase, hpsN
MetaCyc pathways: 3-sulfopropanediol degradation I
Protein in Cupriavidus pinatubonensis: hpsN (Q46N53) (JMP134, i.e. Ralstonia eutropha str. JMP134) [Mayer 2010]
Names used in Cupriavidus pinatubonensis: 2,3-dihydroxypropane-1-sulfonate 3-dehydrogenase (sulfolactate forming) [Mayer 2010]; DHPS 3-dehydrogenase (sulfolactate forming) [Mayer 2010]; dihydroxypropanesulfonate 3-dehydrogenase [Mayer 2010]; hpsN [Mayer 2010]

References:
[Mayer 2010] Mayer, J.; Huhn, T.; Habeck, M.; Denger, K.; Hollemeyer, K.; Cook, A.M. 2,3-Dihydroxypropane-1-sulfonate degraded by Cupriavidus pinatubonensis JMP134: purification of dihydroxypropanesulfonate 3-dehydrogenase (2010), Microbiology, 156, 1556-1564.